MNXR131498: ceramidase

Reaction: sphing-4-enine + N-[12-(7-Nitrobenzo-2-oxa-1,3-diazolyl)amino]dodecanoic acid = D-Erythro-dodecanoyl-7-nitrobenz-2-oxa-1,3-diazolylceramide + H2O
Not balanced or not checked.
EC numbers: 3.5.1.23 (ceramidase)

The same reaction in each source database:
- SABIO-RK 12766: H2O + D-Erythro-dodecanoyl-7-nitrobenz-2-oxa-1,3-diazolylceramide = Sphingosine + N-[12-(7-Nitrobenzo-2-oxa-1,3-diazolyl)amino]dodecanoic acid
